Curated chemical-gene interactions, Comparative Toxicogenomics Database
Organism: Mus musculus

The compound results in decreased expression of mRNA:
- Adprhl1, Creg2, Cyp17a1, Dhx9, Epha2, Gmppb, H3c1, Hspbap1, Mycn, Nphp1, Or10d5j, Osbpl3, Plagl1, Ptpn23, Recql, Tshz2, Zfp276 (PMID 15601916)
- Gabra1, Gabra2, Gabrg2 (PMID 16957604)
- Pgr (PMID 17574608)

The compound results in increased expression of mRNA:
- Adgrg2, Amotl1, Atp6v0d2, Cacna1a, Cdk3, Dnai1, Gjd2, Mpv17, Mrpl54, Rhox5, Slc12a1, Slc9a2, Syt6, Ugt8a (PMID 15601916)
- Gabra4, Gabra5 (PMID 16957604)

The compound affects the expression of:
- Cyp2a4, Cyp2b9 (PMID 20943812)

The compound affects the expression of mRNA:
- Ghrh (PMID 20943812)

Interactions in context:
- the compound inhibits the reaction [Endosulfan results in decreased expression of AR mRNA] (PMID 25077688)
- the compound inhibits the reaction [Endosulfan results in decreased expression of CR1L mRNA] (PMID 25242399)
- the compound promotes the reaction [lipopolysaccharide, E. coli O26-B6 results in increased expression of IL1B mRNA] (PMID 21745355)
- the compound inhibits the reaction [Endosulfan results in increased expression of IL6 mRNA] (PMID 22591281)
- the compound promotes the reaction [lipopolysaccharide, E. coli O26-B6 results in increased expression of IL6 mRNA] (PMID 21745355)
- the compound inhibits the reaction [Endosulfan results in increased expression of LHB] (PMID 25077688)
- the compound binds to and results in decreased activity of NR1I2 protein (PMID 33049310)
- the compound promotes the reaction [lipopolysaccharide, E. coli O26-B6 results in increased expression of TNF mRNA] (PMID 21745355)

Effects on cell and tissue processes:
- the compound inhibits the reaction [INS protein results in increased establishment of protein localization to plasma membrane], in 3T3-L1 Cells (PMID 30591588)
- the compound inhibits the reaction [[INS protein results in increased establishment of protein localization to plasma membrane] which affects the localization of SLC2A4 protein], in 3T3-L1 Cells (PMID 30591588)
- [bisphenol A results in decreased response to testosterone] which results in decreased susceptibility to the compound (PMID 29778459)

Compound: Testosterone Propionate (MeSH D043343)
